Organism: Homo sapiens
Source: GPCRdb, family

Members (12):
1. ADORA1, ADORA2A, ADORA2B, ADORA3, P2RY1, P2RY11, P2RY12, P2RY13, P2RY14, P2RY2, P2RY4, P2RY6

Category: Nucleotide receptors